MNXR206612: reaction in the MetaNetX namespace

Reaction: acetyl-CoA (MNXM1104266) + 1-alkyl-sn-glycerol 3-phosphate(1-) (MNXM1563626) = 1-alkyl-2-acetyl-sn-glycerol 3-phosphate(2-) (MNXM1563623) + CoA (MNXM727276)
Not balanced or not checked.
Compounds:
- acetyl-CoA (MNXM1104266; chebi:57288), C23H34N7O17P3S, charge -4, SMILES CC(=O)SCCNC(=O)CCNC(=O)[C@H](O)C(C)(C)COP(=O)([O-])OP(=O)([O-])OC[C@H]1O[C@@H](N2C=NC3=C2N=CN=C3N)[C@H](O)[C@@H]1OP(=O)([O-])[O-]
- 1-alkyl-sn-glycerol 3-phosphate(1-) (MNXM1563626; vmhM:C03968), C3H6O6P*, charge -2, SMILES [*]OC[C@@H](O)COP(=O)([O-])[O-]
- 1-alkyl-2-acetyl-sn-glycerol 3-phosphate(2-) (MNXM1563623; vmhM:C01264), C5H8O7P*, charge -2, SMILES [*]OC[C@H](COP(=O)([O-])[O-])OC(C)=O
- CoA (MNXM727276; chebi:57287), C21H32N7O16P3S, charge -4, SMILES CC(C)(COP(=O)([O-])OP(=O)([O-])OC[C@H]1O[C@@H](N2C=NC3=C2N=CN=C3N)[C@H](O)[C@@H]1OP(=O)([O-])[O-])[C@@H](O)C(=O)NCCC(=O)NCCS

The same reaction in each source database:
- VMH RE3039C: Acetyl-CoA + 1-alkyl-sn-glycerol 3-phosphate(1-) => Coenzyme A + 1-alkyl-2-acetyl-sn-glycerol 3-phosphate(2-)
